Signed pathway graph from Reactome. Organism: Homo sapiens.

- ATP activates or gives rise to (+) phospho-Emi1(Ser 145, Ser 149):Cdc20/Cdh1 complexes; ADP; Phospho-Emi1(Ser 182):Cdc20/Cdh1 complexes
- Emi1:Cdc20/Cdh1 complex activates or gives rise to (+) phospho-Emi1(Ser 145, Ser 149):Cdc20/Cdh1 complexes; ADP; Phospho-Emi1(Ser 182):Cdc20/Cdh1 complexes
- Cyclin B1:phospho-Cdc2(Thr 161) activates or gives rise to (+) Phospho-Emi1(Ser 182):Cdc20/Cdh1 complexes
- PLK1 activates or gives rise to (+) ADP

Genes (1): PLK1

Pathway: Phosphorylation of Emi1